RHEA:84723: (6Z,9Z,12Z,15Z)-octadecatetraenoyl-CoA + O2 = (2E,6Z,9Z,12Z,15Z)-octadecapentaenoyl-CoA + H2O2

Left side:
- (6Z,9Z,12Z,15Z)-octadecatetraenoyl-CoA [(6Z,9Z,12Z,15Z)-octadecatetraenoyl-CoA(4−)]: CHEBI:71489; formula C39H58N7O17P3S, charge -4; SMILES CC/C=C\C/C=C\C/C=C\C/C=C\CCCCC(=O)SCCNC(=O)CCNC(=O)[C@H](O)C(C)(C)COP(=O)([O-])OP(=O)([O-])OC[C@H]1O[C@@H](n2cnc3c(N)ncnc32)[C@H](O)[C@@H]1OP(=O)([O-])[O-]
- O2 [dioxygen]: CHEBI:15379; formula O2, charge 0; SMILES O=O
Right side:
- (2E,6Z,9Z,12Z,15Z)-octadecapentaenoyl-CoA [(2E,6Z,9Z,12Z,15Z)-octadecapentaenoyl-CoA(4−)]: CHEBI:233740; formula C39H56N7O17P3S, charge -4; SMILES CC/C=C\C/C=C\C/C=C\C/C=C\CC/C=C/C(=O)SCCNC(=O)CCNC(=O)[C@H](O)C(C)(C)COP(=O)([O-])OP(=O)([O-])OC[C@H]1O[C@@H](n2cnc3c(N)ncnc32)[C@H](O)[C@@H]1OP(=O)([O-])[O-]
- H2O2 [hydrogen peroxide]: CHEBI:16240; formula H2O2, charge 0; SMILES OO
Reaction SMILES (left to right): CC/C=C\C/C=C\C/C=C\C/C=C\CCCCC(=O)SCCNC(=O)CCNC(=O)[C@H](O)C(C)(C)COP(=O)([O-])OP(=O)([O-])OC[C@H]1O[C@@H](N2C=NC3=C2N=CN=C3N)[C@H](O)[C@@H]1OP(=O)([O-])[O-].O=O>>CC/C=C\C/C=C\C/C=C\C/C=C\CC/C=C/C(=O)SCCNC(=O)CCNC(=O)[C@H](O)C(C)(C)COP(=O)([O-])OP(=O)([O-])OC[C@H]1O[C@@H](N2C=NC3=C2N=CN=C3N)[C@H](O)[C@@H]1OP(=O)([O-])[O-].[H]OO[H]
Status: preliminary, chemically balanced.
Comment: Inferred from experimental evidence in parent RHEA:78851.
Specific form of: a long-chain 2,3-saturated fatty acyl-CoA + O2 = a long-chain (2E)-enoyl-CoA + H2O2 (RHEA:78851)

Enzymes curated in Swiss-Prot (7 proteins, 7 organisms):
- Bos taurus (Bovine): ACOX1, Peroxisomal acyl-coenzyme A oxidase 1 (Q3SZP5; physiological direction left-to-right; by similarity)
- Cavia porcellus (Guinea pig): ACOX1, Peroxisomal acyl-coenzyme A oxidase 1 (Q9Z1N0; physiological direction left-to-right; by similarity)
- Homo sapiens (Human): ACOX1, Peroxisomal acyl-coenzyme A oxidase 1 (Q15067; physiological direction left-to-right; curator inference; PMID:17458872)
- Mus musculus (Mouse): Acox1, Peroxisomal acyl-coenzyme A oxidase 1 (Q9R0H0; physiological direction left-to-right; by similarity)
- Phascolarctos cinereus (Koala): ACOX1, Peroxisomal acyl-coenzyme A oxidase 1 (Q8HYL8; physiological direction left-to-right; by similarity)
- Pongo abelii (Sumatran orangutan) (Pongo pygmaeus abelii): ACOX1, Peroxisomal acyl-coenzyme A oxidase 1 (Q5RC19; physiological direction left-to-right; by similarity)
- Rattus norvegicus (Rat): Acox1, Peroxisomal acyl-coenzyme A oxidase 1 (P07872; physiological direction left-to-right; by similarity)

Literature: PMID:35951481
